Organism: Homo sapiens
Source: CollecTRI2
Regulator class: DNA-binding transcription factor
Content: signed links from curated resources and from text mining of abstracts (ExTRI2); counts in brackets are statements of an increase or a decrease

Repressed targets (10):
- ABCG1 (ATP binding cassette subfamily G member 1): ExTRI2, GEREDB (0 up, 3 down); PMID 11279031
- APOA1 (apolipoprotein A1): ExTRI2, GOA (0 up, 3 down); PMID 10748193, 23469003
- ABCA1 (ATP binding cassette subfamily A member 1): ExTRI2, HTRI, TRRUST, NTNU Curated, DoRothEA_A (1 up, 8 down); PMID 15262183, 15922656, 11279031, 12611910, 26922321, 22498566
- POMGNT1 (protein O-linked mannose N-acetylglucosaminyltransferase 1 (beta 1,2-)): ExTRI2, TRRUST, SIGNOR, DoRothEA_A (0 up, 6 down); PMID 22419172
- APOC1 (apolipoprotein C1): ExTRI2; PMID 23469003
- APOC3 (apolipoprotein C3): ExTRI2; PMID 23469003
- FSHR (follicle stimulating hormone receptor): ExTRI2, GEREDB, NTNU Curated (0 up, 3 down); PMID 12135607
- APOE (apolipoprotein E): ExTRI2, NTNU Curated; PMID 23469003, 12611910
- PLP1 (proteolipid protein 1): ExTRI2; PMID 19875103
- HNF4A (hepatocyte nuclear factor 4 alpha): ExTRI2; PMID 18523156

Targets with no sign in the literature, given a negative sign by the database's default rules (1):
- AMACR (alpha-methylacyl-CoA racemase): ExTRI2, TRRUST, NTNU Curated; PMID 19148275

Regulator: ZNF202 (zinc finger protein 202)
